Pathway figure: Cyclic GMP AMP synthase-STING (cGAS-STING) pathway signaling as activated by genomic instability
Paper: The cGAS Paradox: Contrasting Roles for cGAS-STING Pathway in Chromosomal Instability. Christy Hong, et al. Cells. 2019 Oct;8(10):1228. PMC6830079, F1
Possible Homo sapiens genes, matched automatically to the figure's text: CGAS, IRF3, RELB, TBK1, RELA

Caption: Cyclic GMP AMP synthase-STING (cGAS-STING) pathway signaling as activated by genomic instability. Cells with ongoing chromosomal instability (CIN) produce structures that contain genomic DNA, known as micronuclei. Upon the rupture of its membrane, dsDNA contained in a micronucleus is exposed to the cytoplasm and bound by cGAS. The binding of cGAS to dsDNA triggers the production of its secondary messenger, cGAMP that in turn binds and activates STING. Activated STING kinase translocates from the ER to the Golgi and phosphorylates its downstream targets, initiating (1) a TBK1-IRF3-type I interferon response, (2) a canonical NF-kB response, or (3) a non-canonical NF-kB response. * indicates stromal interaction molecule 1 (STIM1).
